L-methionine biosynthesis via salvage pathway in Haemophilus influenzae (strain PittGG)

Class: Amino-acid biosynthesis

Sub-pathway: S-methyl-5-thio-alpha-D-ribose 1-phosphate from S-methyl-5'-thioadenosine (hydrolase route)
Step 1 of 2: 5'-methylthioadenosine/S-adenosylhomocysteine nucleosidase, gene mtnN (CGSHiGG_09810), UniProt A5UIX8, EC 3.2.2.9
  S-adenosyl-L-homocysteine + H2O = S-(5-deoxy-D-ribos-5-yl)-L-homocysteine + adenine [RHEA:17805]
  S-methyl-5'-thioadenosine + H2O = 5-(methylsulfanyl)-D-ribose + adenine [RHEA:13617]
  5'-deoxyadenosine + H2O => 5-deoxy-D-ribose + adenine [RHEA:29859]
  Function: Catalyzes the irreversible cleavage of the glycosidic bond in both 5'-methylthioadenosine (MTA) and S-adenosylhomocysteine (SAH/AdoHcy) to adenine and the corresponding thioribose, 5'-methylthioribose and S-ribosylhomocysteine, respectively. Also cleaves 5'-deoxyadenosine, a toxic by-product of radical S-adenosylmethionine (SAM) enzymes, into 5-deoxyribose and adenine.
  Evidence for the pathway: by sequence model
